Organism: Lactococcus lactis subsp. lactis (strain IL1403) (Streptococcus lactis)

Sub-pathway: L-glutamate 5-semialdehyde from L-glutamate
Step 1 of 2: Glutamate 5-kinase, gene proB (LL1609), UniProt Q9CF72, EC 2.7.2.11
  L-glutamate + ATP = L-glutamyl 5-phosphate + ADP [RHEA:14877]
  Location: Cytoplasm
  Function: Catalyzes the transfer of a phosphate group to glutamate to form L-glutamate 5-phosphate.
  Evidence for the pathway: by sequence model
Step 2 of 2: Gamma-glutamyl phosphate reductase, gene proA (LL1608), UniProt Q9CF73, EC 1.2.1.41
  L-glutamate 5-semialdehyde + phosphate + NADP(+) = L-glutamyl 5-phosphate + NADPH + H(+) [RHEA:19541]
  Location: Cytoplasm
  Function: Catalyzes the NADPH-dependent reduction of L-glutamate 5-phosphate into L-glutamate 5-semialdehyde and phosphate. The product spontaneously undergoes cyclization to form 1-pyrroline-5-carboxylate.
  Evidence for the pathway: by sequence model

Pathway: L-proline biosynthesis (amino-acid biosynthesis) in Lactococcus lactis subsp. lactis (strain IL1403) (Streptococcus lactis).
